D-amino-acid oxidase
EC 1.4.3.3
Class: Oxidoreductases > Acting on the CH-NH2 group of donors > With oxygen as acceptor
Systematic name: D-amino-acid:oxygen oxidoreductase (deaminating)
Also called: ophio-amino-acid oxidase (ambiguous); L-amino acid:O2 oxidoreductase; new yellow enzyme

[Reaction]
a D-amino acid + H2O + O2 = a 2-oxo carboxylate + NH3 + H2O2

[Reactions in KEGG]
alpha-Amino acid + H2O + Oxygen <=> 2-Oxo acid + Ammonia + Hydrogen peroxide (R06124)
D-Alanine + H2O + Oxygen <=> Pyruvate + Ammonia + Hydrogen peroxide (R05861)
Glycine + H2O + Oxygen <=> Glyoxylate + Ammonia + Hydrogen peroxide (R00366)
cis-4-Hydroxy-D-proline + Oxygen <=> 1-Pyrroline-4-hydroxy-2-carboxylate + Hydrogen peroxide (R04221)
D-Amino acid + H2O + Oxygen <=> 2-Oxo acid + Ammonia + Hydrogen peroxide (R01340)
D-Ornithine + H2O + Oxygen <=> 5-Amino-2-oxopentanoic acid + Ammonia + Hydrogen peroxide (R02457)
D-Proline + Oxygen <=> 1-Pyrroline-2-carboxylate + Hydrogen peroxide (R02894)
D-Arginine + H2O + Oxygen <=> 5-Guanidino-2-oxopentanoate + Ammonia + Hydrogen peroxide (R02923)
Cephalosporin C + H2O + Oxygen <=> (7R)-7-(5-Carboxy-5-oxopentanoyl)aminocephalosporinate + Ammonia + Hydrogen peroxide (R07400)

[Substrates]
D-amino acid; H2O; O2

[Products]
2-oxo carboxylate; NH3; H2O2

[Pathways]
Glycine, serine and threonine metabolism (map00260)
Penicillin and cephalosporin biosynthesis (map00311)
Arginine and proline metabolism (map00330)
D-Amino acid metabolism (map00470)
Metabolic pathways (map01100)
Biosynthesis of secondary metabolites (map01110)

[Comment]
A flavoprotein (FAD). Wide specificity for D-amino acids. Also acts on glycine.

[Orthologs]
D-amino-acid oxidase (DAO, aao, K00273): human DAO

[History]
EC 1.4.3.3 created 1961

[References]
DIXON M and KLEPPE K. D-AMINO ACID OXIDASE. I. DISSOCIATION AND RECOMBINATION OF THE HOLOENZYME. Biochim Biophys Acta 96:357-67 (1965) PMID:14314378
Dixon M and Kleppe K. D-Amino acid oxidase. II. Specificity, competitive inhibition and reaction sequence. Biochim Biophys Acta 96:368-382 (1965)
DIXON M and KLEPPE K. D-AMINO ACID OXIDASE. 3. EFFECT OF PH. Biochim Biophys Acta 96:383-9 (1965) PMID:14314379
MASSEY V et al. The purification and some properties of D-amino acid oxidase. Biochim Biophys Acta 48:1-9 (1961) PMID:13767909
Meister A and Wellner D. Flavoprotein amino acid oxidase. In: Boyer PD, Lardy H, Myrback K (eds). The Enzymes. 2nd ed. Vol. 7. New York: Academic Press; 1963. p. 609-648.
